Caption: A pathway for Parkinson’s. A possibly fictitious attempt to fit the known environmental and genetic factors associated with sporadic and familial PD into a common pathological pathway involving α-synuclein proteostasis. Many parts of this diagram are hypothetical, and it is predicated on the assumption that there is a nonpathological, folded form of synuclein that must be unfolded before aggregation can commence. Further, it is assumed that Lewy body formation is off the pathway of toxicity, but this is far from certain. The direct connection between organelle dysfunction/damage and cell death is purely speculative. The pathway is intended to provide a framework for thinking about therapeutic strategies based on proteostasis, but it should be taken with more than just a pinch of salt.
Paper: Proteostasis and Movement Disorders: Parkinson’s Disease and Amyotrophic Lateral Sclerosis. Daryl A. Bosco, et al. Cold Spring Harb Perspect Biol. 2011 Oct;3(10):a007500. PMC3179340, F3
Pathway figure: A pathway for Parkinson’s
